Relations of Homo sapiens NFIA in Comparative Toxicogenomics Database, through Pathway Commons
Pathway Commons computed the links between genes from records about chemicals. Many just mean that two genes share a chemical or a treatment in the cited papers.

NFIA has its expression controlled by INS [PMID 28628672]; NOG [PMID 27188386].
NFIA has its state changed by ALDH1A1 [PMID 16325577, 27793605]; ALDH1A2 [PMID 10862743, 12547725, 16166285, 16325577, 16368932, 16818722 and 4 more]; ALDH1A3 [PMID 16207763, 16325577, 16836633, 17473173, 17526768, 18831967 and 1 more]; CYP26A1 [PMID 16325577, 18059332]; CYP26B1 [PMID 16325577, 29379198]; HCAR2 [PMID 16325577, 16386710]; HCAR3 [PMID 16325577, 16386710]; HMOX1 [PMID 16325577, 21660147]; PPARG [PMID 16325577]; PTGDS [PMID 16325577, 16386710]; PTGS1 [PMID 16325577, 16386710]; RDH10 [PMID 16325577, 16982809]; SDR16C5 [PMID 16325577, 27793605].
NFIA is affected by (-)-epigallocatechin 3-gallate [PMID 22079256]; 17beta-estradiol [PMID 21185374, 23019147]; 2,3,7,8-tetrachlorodibenzodioxine [PMID 16054898, 20959002, 21215274, 21632981, 32109520, 33387578]; 3-isobutyl-1-methyl-7H-xanthine [PMID 28628672]; Arsenic Trioxide [PMID 19128835, 26705709]; CGP 52608 [PMID 28238834]; Copper [PMID 20971185]; Delta(9)-tetrahydrocannabinol [PMID 29691375]; FR900359 [PMID 37730182]; N(alpha)-methyl-L-tryptophan [PMID 31054353]; S-(1,2-dichlorovinyl)-L-cysteine [PMID 35811015]; aflatoxin B1 [PMID 20106945, 21641981, 27153756]; all-trans-retinoic acid [PMID 16325577, 23724009, 24977338]; aristolochic acid A [PMID 33212167]; benzo[a]pyrene [PMID 19770486, 20064835, 20106945, 21632981, 26001963, 26238291 and 1 more]; benzo[a]pyrene diol epoxide I [PMID 26238291]; bisphenol F [PMID 28628672]; bortezomib [PMID 20977926]; butanal [PMID 26079696]; caffeine [PMID 35688186]; carbamazepine [PMID 25979313]; chromium(6+) [PMID 30690063]; copper(II) sulfate [PMID 19549813]; coumarin [PMID 35688186]; cyclosporin A [PMID 19770486, 20106945, 25562108].
NFIA is affected by dexamethasone [PMID 28628672]; dorsomorphin [PMID 27188386]; doxorubicin [PMID 29803840]; gold molecular entity [PMID 34973136]; indometacin [PMID 28628672]; lead(0) [PMID 28903495]; melphalan [PMID 22363485]; nickel atom [PMID 25583101]; paracetamol [PMID 21420995, 29067470, 33387578]; pentanal [PMID 26079696]; potassium chromate [PMID 22079256, 22714537]; silicon dioxide [PMID 25895662]; sunitinib [PMID 31533062]; testosterone [PMID 33359661]; valproic acid [PMID 23179753, 24383497, 24935251, 25979313, 26272509, 27188386 and 2 more].
NFIA is in a complex with MIR223; RORA.